Organism: Homo sapiens
Source: GPCRdb, functional category of intercellular communication
Parent category: receptor

Members (5):
- HCAR1, HCAR2, HCAR3, OXGR1, SUCNR1

Category: class a rhodopsin alicarboxylic acid